LMX1A (Homo sapiens): relations recorded in Comparative Toxicogenomics Database
Pathway Commons computed the links between genes from records about chemicals. Many just mean that two genes share a chemical or a treatment in the cited papers.

LMX1A has its expression controlled by NOG [PMID 27188386].
LMX1A is affected by 3,3',5,5'-tetrabromobisphenol A [PMID 31326446]; Arsenic Trioxide [PMID 20458559]; CGP 52608 [PMID 28238834]; Resveratrol [PMID 23557933]; Tetrachlorobisphenol A [PMID 31326446]; aflatoxin B1 [PMID 27153756]; amosite asbestos [PMID 29626692]; arsenite(3-) [PMID 23974009]; benzo[a]pyrene [PMID 27901495, 30157460]; bisphenol A [PMID 31601247]; cadmium atom [PMID 35301059]; crocidolite asbestos [PMID 29626692]; decabromodiphenyl ether [PMID 31326446]; dorsomorphin [PMID 27188386]; fulvestrant [PMID 31601247]; methylmercury chloride [PMID 28001369]; pentanal [PMID 26079696]; rofecoxib [PMID 17070997]; sodium arsenite [PMID 29301061, 36209798]; valproic acid [PMID 25979313]; vorinostat [PMID 26272509, 27188386].
LMX1A is in a complex with RORA.